Intracellular iron ion homeostasis enabled by bmp10 Drer
GO-CAM causal activity model. Organism: Danio rerio.
Gene products: bmp10

Activities:
1. activity of bmp10 [mutant phenotype: PMID 39414074]
   is causally upstream of or within intracellular iron ion homeostasis [mutant phenotype: PMID 39414074]

2. activity of bmp10 [mutant phenotype: PMID 39414074]
   is causally upstream of or within erythrocyte differentiation [mutant phenotype: PMID 39414074]